# melanoma_spheres
Organism: Homo sapiens
Source: CSPA celltype, cell type

Members (457):
- ABCA1, ABCA5, ABCA8, ABCC1, ABCC2, ACP2, ADAM10, ADAM15, ADAM17, ADCY9, ADGRE2, ADGRE5, ADGRG1, ADGRG6, ADGRL2, AEBP1, AGRN, ALCAM, ANGPTL4, ANO6, ANPEP, ANTXR1, APMAP, APOD, ARSB, ASAH1, ASPH, ATG9A, ATL1, ATP1B1, ATP1B2, ATP1B3, ATP6AP1, ATP6V0A1, ATP6V0A2, ATRAID, ATRN, B3GNT2, B4GALT3, B4GAT1, BCAM, BCAN, BGN, BMP1, BPNT2, BSG, BST2, BTN2A1, C1orf159, CADM1
- CADM4, CALU, CANT1, CASD1, CD109, CD151, CD200, CD276, CD40, CD44, CD46, CD47, CD55, CD58, CD59, CD63, CD68, CD74, CD83, CD96, CDH1, CDH19, CDSN, CEACAM1, CELSR1, CEMIP2, CHL1, CHST11, CHST12, CHST6, CLCN2, CLCN6, CLDND1, CLPTM1, CLPTM1L, CLTC, CLU, CNNM2, CNNM4, CNTN1, CNTNAP1, COL11A1, COL14A1, COL5A2, COLGALT1, COLGALT2, CPD, CPM, CPQ, CPVL
- CRTAP, CSPG4, CTSC, CTSD, CTSK, CTSL, DAG1, DCBLD1, DCBLD2, DMTF1, DNASE1L1, DPP4, DPP7, ECE1, EFCAB14, EMC1, EMILIN1, EMILIN2, EMP1, EMP3, ENPP1, ENTPD1, EPHA3, EPHB3, ERBB3, ERGIC2, ERMP1, ERO1A, F2R, F3, FAM171A2, FAM174A, FAM234A, FAP, FAT1, FGFR3, FKBP10, FKBP14, FKBP7, FKBP9, FKRP, FN1, FOLR1, GAA, GBA1, GDF15, GGCX, GGT1, GLA, GLB1
- GLCE, GLG1, GLMP, GNPTAB, GNPTG, GNS, GOLIM4, GOLM1, GOLM2, GPM6B, GPNMB, GPR107, GPR155, GUSB, GXYLT1, HEG1, HEXA, HEXB, HHIP, HLA-DPA1, HLA-DPB1, HLA-DRA, HLA-DRB1, HLA-DRB3, HMCN1, HNRNPK, HS2ST1, HSP90B1, HSPG2, HTR2B, HYAL2, HYOU1, ICAM1, IFNAR1, IGF1R, IGF2R, IGFBP3, IGHG4, IGSF3, IGSF8, IKBIP, IL1RAP, IL6ST, ITFG1, ITGA1, ITGA2, ITGA3, ITGA4, ITGA5, ITGA6
- ITGA7, ITGA9, ITGAV, ITGB1, ITGB3, ITGB5, ITGB8, ITPRIP, JAM3, KIAA0319L, KIRREL1, KIT, KRT1, L1CAM, LAMA1, LAMA4, LAMA5, LAMB1, LAMC1, LAMP1, LAMP2, LGALS3BP, LIPG, LMAN2, LMAN2L, LMBRD1, LMBRD2, LMF2, LMNA, LNPEP, LOXL4, LRP1, LRP10, LRPAP1, LRRC4B, LRRC8A, LRRC8C, LRRN4CL, LSAMP, LTBR, LY75, M6PR, MAN2A2, MAN2B1, MBTPS2, MCAM, MCOLN1, MELTF, MERTK, MFGE8
- MFSD8, MGAT4B, MIA3, MICA, MOXD1, MPZ, MPZL1, MSLN, MST1R, NAGA, NAGLU, NAGPA, NCAM2, NCEH1, NCSTN, NECTIN1, NECTIN3, NEMP1, NEO1, NOP56, NPC1, NPTN, NRP2, NT5E, NUP210, OLFML2A, P2RX4, P2RX7, P3H1, P4HA1, P4HA2, PACC1, PARM1, PBXIP1, PCDH1, PCDH7, PCDH9, PCDHA11, PCDHGA12, PCDHGB1, PCDHGB4, PCDHGB5, PCDHGC3, PCYOX1, PDE4B, PECAM1, PFN1, PGAP1, PGAP6, PHB2
- PIEZO1, PIGN, PIGS, PIGT, PKM, PLAUR, PLBD1, PLBD2, PLOD1, PLOD2, PLOD3, PLPP2, PLXNA1, PLXNB1, PLXNB2, PLXNB3, PLXNC1, PLXND1, PMEL, PODXL2, PON2, PPT2, PRNP, PROCR, PRSS23, PSAP, PTCH1, PTGFRN, PTPRF, PTPRG, PTPRJ, PTPRK, PTPRM, PTPRZ1, PVR, QSOX2, RCN1, RFNG, RHBDF2, RNF13, RPL18, RPN1, RYR3, S1PR2, SCAP, SCARB1, SCARB2, SCARF2, SEL1L, SEMA3A
- SEMA4C, SEMA5A, SERINC1, SERPINE2, SERPINH1, SEZ6L2, SGCB, SGCD, SGCE, SIDT2, SIRPA, SIRPB1, SLC11A2, SLC12A2, SLC12A6, SLC12A9, SLC15A4, SLC19A1, SLC19A2, SLC1A4, SLC1A5, SLC22A4, SLC23A2, SLC26A2, SLC26A6, SLC29A1, SLC2A1, SLC2A13, SLC2A4, SLC36A4, SLC39A10, SLC39A14, SLC39A6, SLC3A2, SLC43A3, SLC44A1, SLC44A2, SLC45A2, SLC46A1, SLC4A7, SLC6A15, SLC6A8, SLC7A1, SLC9A1, SLC9A7, SORT1, SPANXB1, SPPL2A, SSR2, ST3GAL1
- ST3GAL4, ST3GAL5, ST3GAL6, STIM1, STT3A, STT3B, SUCO, SUMF1, SUN2, SV2A, SYPL1, TBXA2R, TENM3, TF, TFPI2, TFRC, TGFBR3, THBS1, THBS2, THY1, TIMP1, TLR2, TLR3, TM2D1, TM9SF1, TM9SF3, TMED4, TMED7, TMED9, TMEM106B, TMEM181, TMEM245, TMEM248, TMEM259, TMEM30A, TMEM63A, TMEM87A, TMEM87B, TMEM94, TMX3, TNC, TNFRSF14, TOR1AIP2, TSPAN13, TSPAN3, TSPAN33, TSPAN6, TTYH2, TTYH3, TXNDC15
- TYR, TYRO3, TYRP1, UGGT2, UQCRC2, UST, XRCC6